Calcium regulation in cardiac cells
Gallus gallus pathway, WikiPathways WP808
This pathway was inferred from Homo sapiens pathway WP536 (r95108)] with a 84.0% conversion rate.
Classified as: cardiovascular system disease; calcium/calcium-mediated signaling pathway; cardiac muscle cell

Calcium is a common signaling mechanism, as once it enters the cytoplasm it exerts allosteric regulatory affects on many enzymes and proteins. Calcium can act in signal transduction after influx resulting from activation of ion channels or as a second messenger caused by indirect signal transduction pathways such as G protein-coupled receptors. Movement of calcium ions from the extracellular compartment to the intracellular compartment alters membrane depolarisation. This is seen in the heart, during the plateau phase of ventricular contraction. In this example, calcium acts to maintain depolarisation of the heart.

Source: Wikipedia

How the pathway is wired:
- Ca²⁺ leads to Ca²⁺ (with CACNA1B, CACNA1D)
- Epinephrine leads to Adrenergic Receptor
- Na⁺ leads to G alpha i/o/z (with CHRM4, CHRM2)
- G alpha i/o/z leads to (KCNJ3, KCNJ5)
- G alpha i/o/z leads to ANXA6
- Acetylcholine leads to M1 Muscarinic Receptor
- (ADRA1A, ADRA1D, ADRA1B) leads to GNAQ (inhibited by arrestin/GRK)
- (ADRA1A, ADRA1D, ADRA1B) leads to G
- ADRB3 leads to GNAS (inhibited by arrestin/GRK)
- GNAS leads to Adenylyl Cyclases
- GNAS leads to G bg
- Adenylyl Cyclases leads to cAMP (also taking part, side not shown in the drawing: ATP)
- cAMP leads to Protein Kinase A
- Protein Kinase A inhibits IP3 Receptors
- GNA11 leads to 2xPLCB3 complex
- 2xPLCB3 complex leads to PIP2
- PIP2 leads to IP3
- PIP2 leads to DAG
- IP3 leads to (CASQ1, CASQ2, CALR) (stimulated by (ITPR2, ITPR1, ITPR3))
- IP3 leads to IP4
- IP3 leads to IP3 Receptors (dashed line)
- (CASQ1, CASQ2, CALR) leads to Ca²⁺ (stimulated by (ITPR2, ITPR1, ITPR3))
- IP4 leads to IP3 Receptors
- K⁺ leads to K⁺ (with (KCNJ3, KCNJ5))
- K⁺ leads to K⁺ (with KCNB1)
- (Calsequestrin, CALR, Ca²⁺) <-> Ca²⁺ (also taking part, side not shown in the drawing: (CASQ1, CASQ2, CALR))
- Ca²⁺ stimulates (RYR2, RYR1, RYR3)
- (RYR2, RYR1, RYR3) leads to Ca²⁺
- FKBP12 leads to FKBP12 (promoted by Protein Kinase A)
- Na⁺ leads to Na⁺ (promoted by Na⁺/K⁺ ATPase (ATP1A4, ATP1B1, FXYD2, ATP1B2, ATP1B3))
- PLN + ATP leads to PLN {P} + ADP (promoted by CaM kinase, Protein Kinase A)
- Na⁺ leads to Na⁺ (promoted by (SLC8A1, SLC8A3))
- Ca²⁺ + ATP leads to Ca²⁺ + (Pi, ADP) (with (ATP2A3, ATP2A2))
- Ca²⁺ + ATP leads to Ca²⁺ + (Pi, ADP) (promoted by (ATP2B1, ATP2B3, ATP2B2))
- Ca²⁺ <-> Ca²⁺ (with Connexin)
- Ca²⁺ leads to Ca²⁺
- Ca²⁺ leads to Ca²⁺ (stimulated by (CACNB1, CACNB3))
- Ca²⁺ leads to Ca²⁺ (promoted by (SLC8A1, SLC8A3))
- K⁺ leads to K⁺ (promoted by Na⁺/K⁺ ATPase (ATP1A4, ATP1B1, FXYD2, ATP1B2, ATP1B3))
- Membrane Depolarization leads to (CACNB1, CACNB3)

Also drawn, without a connecting line: beta Arrestin (ARRB2, ARRB1); PLN {P}; GNAI1; GNAI2; Galphai3; GNAO1; GNAZ; GJA1; GJA8; GJB1; GJA3; GJD2; GJB2; GJA4; GJA9; GJB3; GJA5; GJC2; GJB4; GJC1; GJB5; GJB6

Members (133): CACNB1, CALM, CAMK2G, RYR2, RGS6, GNG2, ADCY1, CAMK2A, PRKCB, CACNA1E, GNG13, RGS1, ATP2B1, PRKACA, GNAI2, ATP2A3, GJA5, ADRA1A, GNB4, PLN, RGS20, GJA9, PRKACB, RYR1, CAMK4, ADCY5, PKIB, RGS10, ADRA1D, ADRB1, RGS14, CACNA1S, CHRM4, CHRM2, CACNA1C, GJC1, KCNB1, ADCY2, GJA1, ITPR2, PRKAR1B, CACNA1D, CAMK2D, GNB3, CACNA1A, KCNJ3, RGS5, YWHAB, GNB5, KCNJ5, YWHAZ, YWHAH, GJA3, ITPR1, ATP2B2, GJB3, SFN, PRKD1, GNG12, GNAQ, GNG11, PRKCD, GNG7, GJB6, Galphai3, PRKCE, RGS18, RGS7, GRK5, PKIA, RYR3, ITPR3, ADCY8, RGS19, ADRA1B, FKBP12, GJB1, GJA8, RGS17, ADCY3, YWHAE, ANXA6, GNA11, GNG5, ADCY9, RGS16, SLC8A1, YWHAQ, ADCY7, GNAZ, ADRB3, GJB5, CALR, RGS11, PRKCZ, PRKAR1A, PKIG, RGS4, PRKCH, PRKAR2B, PRKCQ, GNG3, PRKCA, GJC2, GNB1, CASQ2, GNAO1, SLC8A3, ATP2A2, RGS2, ARRB1, GNAS, GJB2, CACNA1B, GNAI1, CHRM3, RGS9, CHRM5, CAMK2B, GJA4, GNG4, YWHAG, CAMK1, ADCY6, GRK4, PRKAR2A, ADRB2, RGS3, GJD2, GRK6, ATP1B1, FXYD2, ATP1B3

Compounds: ATP (CAS 1927-31-7), Epinephrine (HMDB0000068), Na⁺ (HMDB0000588), Acetylcholine (CAS 51-84-3), Pi (HMDB0001429), IP4 (CHEBI:16783), DAG, IP3 (Chemspider 388562), ADP (CAS 58-64-0), K⁺ (HMDB0000586), Ca²⁺ (HMDB0000464), cAMP (PubChem-compound 6076), PIP2 (HMDB0010032), ADP (HMDB0001341)

Diagram labels: L-Type Ca2+ Channel; beta gamma; Repolarization; Sarcoplasmic Reticulum; Cytosol; IP3 Receptors; Na⁺/Ca²⁺ Exchanger; Dihydropyridine-Sensitive; G alpha i/o/z; Gap Junctions (Connexins)
Notes on components:
- ADCY4: There is no SwissProt entry for a full-length sequence in mouse. This EST is from the Affymetrix Murine6500 chip.
- ADCY5: There is no SwissProt entry for a full-length sequence in mouse. This EST is from the Affymetrix Murine6500 chip.
- DAG: DAG = aspartate-alanine-glycine
- ADCY2: There is no SwissProt entry for a full-length sequence in mouse. This EST is from the Affymetrix Murine6500 chip.
- YWHAZ: PMID: 9861170 PMID: 1317796
- PRKCE: This EST is listed on the Affymetrix Murine6500 chip. The SwissProt entry name is KPCE MOUSE.
References:
- Marks AR (2003) Calcium and the heart: a question of life and death. J Clin Invest. PMID 12618512